Automatic matches of the figure's words to Homo sapiens gene names (unchecked): CTNNB1, ROR2, ROR1, LRP6, LRP5, APC, RAC1, RHO, GSK3B, LEF1, MYC

Caption: Simplified overview of mammalian Wnt/β‐catenin and Wnt/PCP pathways. The Wnt/β‐catenin signalling pathway (on the left) is activated upon binding of Wnt proteins (typical ligands Wnt‐3, Wnt‐3a, Wnt‐10b and Wnt‐16 are indicated) to dedicated receptors and co‐receptors FZD and LRP5/6. This leads to activation of cytoplasmic effector proteins from the DVL family that are phosphorylated by CK1ε, destabilizing the AXIN/GSK‐3β/APC destruction complex, normally responsible for β‐catenin degradation by proteasome. Cytoplasmic β‐catenin accumulates and transports to the nucleus, where it binds TCF/LEF transcription factors and activates transcription of target genes (such as CCND1, MYC or AXIN2). The Wnt/PCP pathway (on the right) is activated by a different set of ligands – typically Wnt‐4, Wnt‐5a, Wnt‐5b and Wnt‐11. The Wnt/PCP pathway shares a module composed of FZD, DVL and CK1ε with the Wnt/β‐catenin pathway but also contains numerous other transmembrane proteins – ROR1/2, VANGL1/2 and CELSR1–3 (and others not shown on this scheme) and cytoplasmic effectors from the PRICKLE family dedicated to the Wnt/PCP pathway only. This receptor complex conveys the signal downstream via a poorly known mechanism involving small G proteins Rho and/or Rac1 and their effectors that remodel the actin cytoskeleton.
Paper: Wnt signalling pathways in chronic lymphocytic leukaemia and B‐cell lymphomas. Pavlína Janovská, et al. Br J Pharmacol. 2017 Dec;174(24):4701-4715. PMC5727250, Figure 1
Pathway figure: Simplified overview of mammalian Wnt/B‐catenin and Wnt/PCP pathways
